Polypeptide chain elongation in Frankia casuarinae (strain DSM 45818 / CECT 9043 / HFP020203 / CcI3)

Class: Protein biosynthesis

Member: Elongation factor P, gene efp (Francci3_3206), UniProt Q2J829
  Location: Cytoplasm
  Function: Involved in peptide bond synthesis. Stimulates efficient translation and peptide-bond synthesis on native or reconstituted 70S ribosomes in vitro. Probably functions indirectly by altering the affinity of the ribosome for aminoacyl-tRNA, thus increasing their reactivity as acceptors for peptidyl transferase.
  Evidence for the pathway: by sequence model
